MNXR195261: reaction in the MetaNetX namespace

Reaction: Sulfate transporter (MNXM1137537) + cysteine (MNXM738067) = Protein-Cysteine complex (MNXM1137540)
Not balanced or not checked.

The same reaction in each source database:
- SABIO-RK 15897: Cysteine + Sulfate transporter = Protein-Cysteine complex
